NSMCE4A: pathway-derived functional interactions
Reactome functional interaction network. Organism: Homo sapiens.

- NSMCE4A acts on [catalysis] RAD21, SMC1A, SMC3, STAG1, STAG2, SUMO1, UBE2I.
- NSMCE4A is functionally linked, without direction, to [same complex] NSMCE1, NSMCE2, NSMCE3, SMC5, SMC6.